MNXR120952: 3,8-divinyl protochlorophyllide a 8-vinyl-reductase (ferredoxin)

Reaction: 2 a reduced ferredoxin [iron-sulfur] cluster + 2 H(+) + chlorophyll c2 = 2 an oxidized ferredoxin [iron-sulfur] cluster + chlorophyll c1
Mass and charge balanced.
Compounds:
- a reduced ferredoxin [iron-sulfur] cluster (MNXM169; metacycM:Reduced-ferredoxins), Fe2S2*8, charge 1, SMILES [*][*][Fe+2]1([*][*])[S-2][Fe+3]([*][*])([*][*])[S-2]1
- H(+) (MNXM1; mnx:PROTON), H, charge 1, SMILES [H+]
- chlorophyll c2 (MNXM46470; chebi:38203), C35H28MgN4O5, charge 0, SMILES C=CC1=C(C)/C2=C/C3=C(C=C)C(C)=C4/C=C5\N=C(C(/C=C/C(=O)O)=C5C)C5=C6C(=C(C)/C(=C/C1=N2)N6[Mg]N43)C(=O)C5C(=O)OC
- an oxidized ferredoxin [iron-sulfur] cluster (MNXM178; metacycM:Oxidized-ferredoxins), Fe2S2*8, charge 2, SMILES [*][*][Fe+3]1([*][*])[S-2][Fe+3]([*][*])([*][*])[S-2]1
- chlorophyll c1 (MNXM46468; chebi:38202), C35H30MgN4O5, charge 0, SMILES C=CC1=C2/C=C3\N=C(/C=C4/C(C)=C5C(=O)C(C(=O)OC)C6=C5N4[Mg]N2C(=C1C)/C=C1\N=C6C(/C=C/C(=O)O)=C1C)C(CC)=C3C
EC numbers: 1.3.7.13 (3,8-divinyl protochlorophyllide a 8-vinyl-reductase (ferredoxin))

The same reaction in each source database:
- MetaCyc RXN-17488: chlorophyll c1 + 2 an oxidized ferredoxin [iron-sulfur] cluster <= chlorophyll c2 + 2 a reduced ferredoxin [iron-sulfur] cluster + 2 H+
